Relations of Homo sapiens PARL in Comparative Toxicogenomics Database, through Pathway Commons
This database curates links between chemicals and genes. Its gene-to-gene pairs are inferred by rule, often only because both genes are linked to the same chemical, so the cited papers may not show a direct effect.

PARL is affected by 2-methylcholine [PMID 21179406]; Arsenic [PMID 25304211]; CGP 52608 [PMID 28238834]; Vitamin E [PMID 19244175]; aflatoxin B1 [PMID 27153756]; bisphenol A [PMID 25047013, 25181051, 30816183, 32528016, 33221593]; copper(II) sulfate [PMID 19549813]; paracetamol [PMID 25704631, 33387578]; perfluorooctanoic acid [PMID 26879310]; sarin [PMID 19522546]; urethane [PMID 28818685].
PARL is in a complex with RORA.